Organism: Mus musculus

Ligands in cell-cell communication lists:
1. Calcium: listed by MEBOCOST; metabolite channel
2. [this receptor] (Gap junction delta-2 protein): listed by NeuronChatDB; Gap-junction-protein

Receptor: Gjd2
Protein name: Gap junction delta-2 protein